Sodium tetradecyl sulfate Drug Metabolism (SMP0130614, PW132282)

Organism: Homo sapiens
Category: Metabolite Pathway / Metabolic

Proteins
Solute carrier organic anion transporter family member 1B1 (SLCO1B1, Q9Y6L6)

Compounds and other labels in the diagram
Liver; Sodium Tetradecyl Sulfate

Summary
Sodium tetradecyl sulfate is a drug that is not metabolized by the human body as determined by current research and biotransformer analysis. Sodium tetradecyl sulfate passes through the liver and is then excreted from the body mainly through the kidney.

References
PMID 29126136, PMID 10358072, PMID 10601278, PMID 10644574